A KEGG ortholog group

[Pathways]
- Circadian rhythm - plant (map04712)

[Functional classification]
- KEGG Orthology (KO) > Brite Hierarchies > Protein families: genetic information processing > Ubiquitin system
- Ubiquitin system > Ubiquitin ligases (E3) > Multi subunit type E3 > Multi subunit type E3 associated proteins

This ortholog is protein SPA1-related 3/4.
KEGG ortholog K26557
Symbol: SPA3_4

[Genes in model organisms]
- Arabidopsis thaliana (thale cress): SPA4, SPA3
- Oryza sativa japonica (Japanese rice): 4324727

[References]
- Liu B et al. Arabidopsis cryptochrome 1 interacts with SPA1 to suppress COP1 activity in response to blue light. Genes Dev 25:1029-34 (2011) doi:10.1101/gad.2025011
- Laubinger S and Hoecker U. The SPA1-like proteins SPA3 and SPA4 repress photomorphogenesis in the light. Plant J 35:373-85 (2003) doi:10.1046/j.1365-313x.2003.01813.x
